Caption: A number of intrinsic and/or extrinsic stimuli lead to the activation of specific cell signaling pathways in skeletal muscle in muscular dystrophy. Depending on the type of muscular dystrophy, activation of a specific pathway may ameliorate or exacerbate disease progression. Red: exaggeration in pathogenesis; green: amelioration of pathogenesis; yellow: role not yet known. Cn, Calcineurin; DMD, Duchenne muscular dystrophy; EMD, Emery-Dreifuss muscular dystrophy; LGMD, Limb girdle muscular dystrophy.
Paper: Therapeutic Targeting of Signaling Pathways in Muscular Dystrophy. Shephali Bhatnagar, et al. J Mol Med (Berl). ;88(2):155-166. PMC2833214, F2
Pathway figure: Therapeutic Targeting of Signaling Pathways in Muscular Dystrophy
